MAP kinase kinase MKK2/SSP33 (MKK2, UniProt P32491)

Organism: Saccharomyces cerevisiae S288C
EC: 2.7.12.2

Function
MAPKK involved in the protein kinase C signaling pathway; involved in control of cell integrity; upon activation by Bck1p phosphorylates downstream target, Slt2p; functionally redundant with Mkk1p; MKK2 has a paralog, MKK1, that arose from the whole genome duplication. - Yeast Genome

Regulation
Protein SPA2 activates (+) MAP kinase kinase MKK2/SSP33
MAP kinase kinase MKK2/SSP33 activates (+) Phosphorylated mitogen-activated protein kinase SLT2/MPK1
MAP kinase kinase MKK2/SSP33 activates (+) Phosphorylated protein MLP1